Staphylococcus aureus infection
Organism: Homo sapiens
Source: DisGeNet, disease

Members (5):
1. ACE, CD36, CSF3, CXCL8, TLR2